L-glutamic 5-semialdehyde zwitterion (Homo sapiens): relations recorded in HumanCyc
These relations were computed from reaction records, so a cited paper may support only one of the underlying steps.

L-glutamic 5-semialdehyde zwitterion is produced from 2-oxo monocarboxylic acid; L-ornithinium(1+) [PMID 1737786, 6819292, 9514741].